# 3-Fumarylpyruvate
KEGG compound C02514

Properties:
* Formula: C7H6O6
* Exact mass: 186.0164
* Mol weight: 186.12

Reactions:
* 3-Fumarylpyruvate + H2O <=> Fumarate + Pyruvate (R01085, EC 3.7.1.20, 3.7.1.5)
* Maleylpyruvate <=> 3-Fumarylpyruvate (R03868, EC 5.2.1.2, 5.2.1.4)

Pathways:
* Tyrosine metabolism (map00350)
* Metabolic pathways (map01100)
* Microbial metabolism in diverse environments (map01120)

Cross-references:
* PubChem: 5524
* ChEBI: 1506 16854
* NIKKAJI: J2.371.217B
